Organism: Gallus gallus
Source: miRTarBase
Content: experimentally tested microRNA to target interactions; genes are those of the organism named

Repressed targets with strong evidence (1):
- CHD7 (chromodomain helicase DNA binding protein 7): Luciferase reporter assay, Western blotting, Immunohistochemistry (IHC), qRT-PCR, In situ hybridization; PMID 32816902

microRNA: gga-let-7a-3p
